Severe asthma immunopathogenesis in type 2 (T2)-high asthma and the specific targets of biologic therapies
Biologics in severe asthma: a state-of-the-art review. Bishal Gyawali, et al. Eur Respir Rev. 2025 Jan;34(175). PMC11707604, F1

Severe asthma immunopathogenesis in type 2 (T2)-high asthma and the specific targets of biologic therapies. In the T2-high pathway, on exposure to allergens, pollutants or microbes, the airway epithelium releases alarmins such as interleukin (IL)-33, IL-25 and thymic stromal lymphopoietin (TSLP). The dendritic cells (DCs) present these aeroallergens to naïve CD4+ T-cells (Th0), which promotes their differentiation into Th2 cells. IL-4 plays a key role in this differentiation. The Th2 cells, along with type 2 innate lymphoid cells (ILC2), produce high levels of type 2 cytokines such as IL-4, IL5 and IL-13. Besides promoting the differentiation of Th0 to Th2, IL-4, along with IL-13, plays a major role in driving IgE isotype switching in B-lymphocytes. IgE then binds to the high-affinity receptors (FcεRI) on the surface of mast cells and basophils. On re-exposure to the same allergens, these interact with the IgE and induces the mast cells/basophils to release histamines, leukotrienes and prostaglandins resulting in bronchoconstriction. Omalizumab inhibits the binding of IgE to the high-affinity receptors on mast cells/basophils. IL-5 stimulates proliferation, differentiation and activation of eosinophils. Activated eosinophils release leukotrienes and toxic granules, which leads to airway inflammation, tissue damage and acute asthma flare. Three biologics, mepolizumab, reslizumab and benralizumab, target the IL-5 pathway. Besides its important role in recruiting eosinophils along with IL-4, IL-13 induces nitric oxide synthase, elicits mucus hypersecretion and stimulates airway smooth muscle contraction. Dupilumab inhibits the IL-4 and IL-13 signalling pathways. Inflammation in T2-low asthma is neutrophilic or absent (pauci-granulocytic). The alarmins TSLP and IL-33 may contribute to airway hyperresponsiveness in T2-low asthma. Tezepelumab inhibits the TSLP and the downstream inflammatory cascade. Created with BioRender.com

Text mining of the figure suggests these Homo sapiens genes: TSLP, IL25, IL33
